Trans-D3-cis-D7-tetradecenoyl-ACPs (cpd28276) in ModelSEED biochemistry

Synonyms: a trans-delta3-cis-delta7-tetradecenoyl-[acp]

MetaCyc Trans-D3-cis-D7-tetradecenoyl-ACPs; BiGG t3c7mrseACP

Formed in:
- 3-hydroxy-cis-D7-tetraecenoyl-ACPs <=> H2O + Trans-D3-cis-D7-tetradecenoyl-ACPs (rxn21010, EC 4.2.1.59)
Consumed in:
- NADPH + H+ + Trans-D3-cis-D7-tetradecenoyl-ACPs <=> NADP + Cis-Delta7-tetradecenoyl-ACPs (rxn21011, EC 1.3.1.10)